Phospholipids
Homo sapiens, Comparative Toxicogenomics Database, MeSH D010743

Interactions in context:
- ABCA1 protein results in increased transport of Phospholipids (PMID 16118212)
- APOA1 protein affects the reaction [ABCA1 protein results in increased transport of Phospholipids] (PMID 16118212)
- Arachidonic Acid inhibits the reaction [APOA1 protein affects the reaction [ABCA1 protein results in increased transport of Phospholipids]] (PMID 16118212)
- Linoleic Acid inhibits the reaction [APOA1 protein affects the reaction [ABCA1 protein results in increased transport of Phospholipids]] (PMID 16118212)
- Oleic Acid inhibits the reaction [APOA1 protein affects the reaction [ABCA1 protein results in increased transport of Phospholipids]] (PMID 16118212)
- palmitoleic acid inhibits the reaction [APOA1 protein affects the reaction [ABCA1 protein results in increased transport of Phospholipids]] (PMID 16118212)
- triacsin C inhibits the reaction [Linoleic Acid inhibits the reaction [ABCA1 protein results in increased transport of Phospholipids]] (PMID 16118212)
- ABCB4 protein affects the localization of Phospholipids (PMID 21056966)
- ABCB4 protein affects the transport of Phospholipids (PMID 14527955, 15582136)
- F2 protein affects the transport of Phospholipids (PMID 16293890)
- [Troglitazone results in decreased expression of FADS2 mRNA] which affects the abundance of Phospholipids (PMID 11916926)
- GPX4 mutant form promotes the reaction [TNF protein results in increased oxidation of Phospholipids] (PMID 22433871)
- GPX4 protein inhibits the reaction [TNF protein results in increased oxidation of Phospholipids] (PMID 22433871)
- NOX4 mutant form inhibits the reaction [TNF protein results in increased oxidation of Phospholipids] (PMID 22433871)
- TNF protein results in increased oxidation of Phospholipids (PMID 22433871)

Effects on cell and tissue processes:
- [Amiodarone affects lipid metabolic process] which results in increased abundance of Phospholipids, in Hep G2 Cells (PMID 35156134)
- [Azathioprine affects lipid metabolic process] which results in increased abundance of Phospholipids, in Hepatocytes, Cells, Cultured (PMID 35156134)
- [Chlorpromazine affects lipid metabolic process] which results in increased abundance of Phospholipids, in Hepatocytes, Cells, Cultured (PMID 35156134)
- [Flutamide affects lipid metabolic process] which results in increased abundance of Phospholipids, in Hepatocytes, Cells, Cultured (PMID 35156134)
- [Ketoconazole affects lipid metabolic process] which results in increased abundance of Phospholipids, in Hep G2 Cells (PMID 35156134)
- [Methotrexate affects lipid metabolic process] which results in increased abundance of Phospholipids, in Hep G2 Cells (PMID 35156134)
- [Methotrexate affects lipid metabolic process] which results in increased abundance of Phospholipids, in Hepatocytes, Cells, Cultured (PMID 35156134)
- [Simvastatin affects lipid metabolic process] which results in increased abundance of Phospholipids, in Hepatocytes, Cells, Cultured (PMID 35156134)
- [Amiodarone affects phospholipid homeostasis] which results in increased abundance of Phospholipids, in Hep G2 Cells, Spheroids, Cellular (PMID 38735451)
- [cylindrospermopsin affects phospholipid homeostasis] which results in decreased abundance of Phospholipids, in Hep G2 Cells, Spheroids, Cellular (PMID 38735451)
- [perfluorohexanesulfonic acid affects regulation of lipid biosynthetic process] which affects the abundance of Phospholipids, in Milk, Human (PMID 34500360)
- [perfluoro-n-nonanoic acid affects regulation of lipid biosynthetic process] which affects the abundance of Phospholipids, in Milk, Human (PMID 34500360)
- [perfluorooctane sulfonic acid affects regulation of lipid biosynthetic process] which affects the abundance of Phospholipids, in Milk, Human (PMID 34500360)
- [perfluorooctanoic acid affects regulation of lipid biosynthetic process] which affects the abundance of Phospholipids, in Milk, Human (PMID 34500360)
